EC 1.2.1.3: aldehyde dehydrogenase (NAD+) (BRENDA) (part 2 of 9)

Rout, U.K.; Weiner, H. Involvement of Serine 74 in the Enzyme-Coenzyme Interaction of Rat Liver Mitochondrial Aldehyde Dehydrogenase (1994), Biochemistry, 33, 8955-8961.
Organisms: Rattus norvegicus
Substrates and products: acetaldehyde + NAD+ + H2O -> acetate + NADH + H+; benzaldehyde + NAD+ + H2O -> benzoate + NADH + H+; butanal + NAD+ + H2O -> butyrate + NADH + H+; formaldehyde + NAD+ + H2O -> formate + NADH; glutaraldehyde + NAD+ + H2O -> glutarate + NADH; glycolaldehyde + NAD+ + H2O -> glycolate + NADH; hexanal + NAD+ + H2O -> hexanoate + NADH + H+; m-methoxybenzaldehyde + NAD+ + H2O -> m-methoxybenzoate + NADH + H+; p-(dimethylamino)cinnamaldehyde + NAD+ + H2O -> p-(dimethylamino)cinnamate + NADH; p-nitrobenzaldehyde + NAD+ + H2O -> p-nitrobenzoate + NADH; propanal + NAD+ + H2O -> propionate + NADH
Cofactors: NAD+
Inhibitors (-): ADPribose (competitive)
Ki: 0.32 mM for ADPribose (native enzyme); 6.8 mM for ADPribose (mutant enzyme S74A)
KM: 0.0001 mM for benzaldehyde (native enzyme); 0.0001 mM for p-nitrobenzaldehyde (native enzyme); 0.0001 mM for p-Methoxybenzaldehyde (native enzyme); 0.0001 mM for 4-(dimethylamino)cinnamaldehyde (native enzyme); 0.0002 mM for benzaldehyde (mutant enzyme S74A); 0.0003 mM for 4-(dimethylamino)cinnamaldehyde (mutant enzyme S74A); 0.0004 mM for acetaldehyde (native enzyme); 0.0004 mM for p-nitrobenzaldehyde (mutant enzyme S74A); 0.0004 mM for p-Methoxybenzaldehyde (mutant enzyme S74A); 0.0007 mM for propanal (native enzyme); 0.0007 mM for Butanal (native enzyme); 0.0008 mM for hexanal (native enzyme); 0.0008 mM for propanal (native enzyme and mutant enzyme S74A); 0.0009 mM for Glutaraldehyde (native enzyme); 0.0009 mM for propanal (mutant enzyme S74A); 0.002 mM for Butanal (mutant enzyme S74A); 0.0024 mM for hexanal (mutant enzyme S74A); 0.0027 mM for acetaldehyde (mutant enzyme S74A); 0.003 mM for Glutaraldehyde (mutant enzyme S74A); 0.01 mM for NAD+ (native enzyme, reaction with propanal); 0.038 mM for glycolaldehyde (native enzyme); 0.077 mM for glycolaldehyde (mutant enzyme S74A); 0.178 mM for formaldehyde (native enzyme); 0.7 mM for formaldehyde (mutant enzyme S74A); 1.9 mM for NAD+ (mutant enzyme S74A, reaction with propanal)
Localisation: mitochondrion
Source tissue: liver
Variants: S74A (half-life of the mutant enzyme at 50°C is 1 min compared to the half-life of the native enzyme of 1 min. Mutation diminishes NAD+ binding, affecting both the on and the off rates, as well as the rate-limiting step. About 100fold higher Km-value for NAD+); S74C (about 70fold higher Km-value for NAD+); S74T (about 100fold higher Km-value for NAD+)
Thermal stability: 37 °C (mutant enzyme S74A and native enzyme, stable); 50 °C (half-life of mutant enzyme S74A is 1 min, half-life of native enzyme is 4 min)
Purification: native and mutant enzyme S74A

Izaguirre, G.; Pietruszko, R.; Cho, S.; MacKerell, A.D., Jr. Human aldehyde dehydrogenase catalytic activity and structural interactions with coenzyme analogs (2001), J. Biomol. Struct. Dyn., 19, 429-447.
Organisms: Homo sapiens
Protein: isoenzyme E3
Substrates and products: propanal + 1,N6-ethenoadenine dinucleotide + H2O -> propionate + ? (isoenzyme E3); propanal + 3-acetylpyridine-adenine dinucleotide + H2O -> propionate + ? (isoenzyme E3); propanal + 3-thionicotinamide-adenine dinucleotide + H2O -> propionate + ? (isoenzyme E3); propanal + N-guanine dinucleotide + H2O -> propionate + ? (isoenzyme E3); propanal + oxidized nicotinamide hypoxanthine dinucleotide + H2O -> propionate + reduced nicotinamide hypoxanthine dinucleotide (isoenzyme E3)
Cofactors: NAD+
KM: 0.0234 mM for betaNAD+ (isoenzyme E3); 0.0358 mM for 1,N6-ethenoadenine dinucleotide (isoenzyme E3); 0.172 mM for oxidized nicotinamide hypoxanthine dinucleotide (isoenzyme E3); 0.944 mM for N-guanine dinucleotide (isoenzyme E3)
Source tissue: liver

von Bahr-Lindstroem, H.; Jeck, R.; Woenckhaus, C.; Sohn, S.; Hempel, J.; Joernvall, H. Characterization of the coenzyme binding site of liver aldehyde dehydrogenase: differential reactivity of coenzyme analogues (1985), Biochemistry, 24, 5847-5851.
Organisms: Equus caballus
Substrates and products: propanal + [5-(3-acetylpyridino)pentyl]diphosphoadenosine + H2O -> propanoate + ?
Cofactors: NAD+; [5-(3-acetylpyridino)pentyl]diphosphoadenosine
Inhibitors (-): [5-[3-(bromoacetyl)-pyridino]pentyl]diphosphoadenosine
Source tissue: liver

Hill, J.P.; Buckley, P.D.; Blackwell, L.F.; Motion, R.L. Effect of pyrophosphate ions and alkaline pH on the kinetics of propionaldehyde oxidation by sheep liver cytosolic aldehyde dehydrogenase (1991), Biochem. J., 273, 691-693.
Organisms: Ovis aries
Cofactors: NAD+
Activators (+): diphosphate (activates steady-state rate of oxidation of propanal)
Localisation: cytosol
Source tissue: liver

Dickinson, F.M. Aldehyde dehydrogenase: kinetics and mechanism (1989), Biochem. Soc. Trans., 17, 299-300.
Organisms: Ovis aries
Substrates and products: 3,4-dihydroxyphenylacetaldehyde + NAD+ + H2O -> 3,4-dihydroxyphenylacetate + NADH + H+; 3-methoxy-4-hydroxyphenylacetaldehyde + NAD+ + H2O -> 3-methoxy-4-hydroxyphenylacetate + NADH + H+; acetaldehyde + NAD+ + H2O -> acetate + NADH + H+; butanal + NAD+ + H2O -> butyrate + NADH + H+; decanal + NAD+ + H2O -> decanoate + NADH; indole-3-acetaldehyde + NAD+ + H2O -> indole-3-acetate + NADH + H+; p-hydroxyphenylacetaldehyde + NAD+ + H2O -> p-hydroxyphenylacetate + NADH; propanal + NAD+ + H2O -> propionate + NADH
Cofactors: NAD+
KM: 0.002 mM for Indole-3-acetaldehyde; 0.0023 mM for propanal; 0.04 mM for acetaldehyde
Localisation: cytosol; mitochondrion
Source tissue: liver

Poole, R.C.; Halestrap, A.P. Purification of aldehyde dehydrogenase from rat liver mitochondria by alpha-cyanocinnamate affinity chromatography (1989), Biochem. J., 259, 105-110.
Organisms: Rattus norvegicus
Substrates and products: acetaldehyde + NAD+ + H2O -> acetate + NADH + H+; glyceraldehyde + NAD+ + H2O -> glycerate + NADH
Cofactors: NAD+
Localisation: mitochondrion
Source tissue: liver

Kurys, G.; Ambroziak, W.; Pietruszko, R. Human aldehyde dehydrogenase. Purification and characterization of a third isozyme with low Km for gamma-aminobutyraldehyde (1989), J. Biol. Chem., 264, 4715-4721.
Organisms: Homo sapiens
Protein: usual livers contains cytosolic ALDH1 and ALDH2, the atypical phenotype contains only the ALDH1 isoenzyme and immunologically cross-reactive material resulting from a mutation of the ALDH2 locus. 50% of orientals are atypical in respect to ALDH isoenzymes
Substrates and products: 4-aminobutyraldehyde + NAD+ + H2O -> 4-aminobutyrate + NADH
Cofactors: NAD+
KM: 0.014-0.015 mM for NAD+ (reaction with 4-aminobutyraldehyde)
Source tissue: liver
pH optimum: 7.4 (reaction with gamma-aminobutyrate); 9.5 (reaction with propanal)
Purification: isoenzyme ALDH1 and ALDH2 from normal livers, ALDH1 from the atypical phenotype; isoenzyme E3

Kitson, T.M. Kinetics of p-nitrophenyl pivalate hydrolysis catalysed by cytoplasmic aldehyde dehydrogenase (1989), Biochem. J., 257, 573-578.
Organisms: Ovis aries
Substrates and products: glyceraldehyde + NAD+ + H2O -> glycerate + NADH; the enzyme also catalyzes esterase reaction with p-nitrophenylacetate + H2O; enzyme also catalyzes esterase reaction with p-nitrophenyl pivalate + H2O; propanal + NAD+ + H2O -> propionate + NADH
Cofactors: NAD+
Inhibitors (-): Chloral hydrate (competitive inhibition of hydrolysis of p-nitrophenyl acetate, mixed inhibition with p-nitrophenyl pivalate); p-nitrophenyl pivalate (inhibits dehydrogenase activity with propanal and D-glyceraldehyde); propanal (competitive inhibition of hydrolysis of p-nitrophenyl acetate, mixed inhibition with p-nitrophenyl pivalate)
Localisation: cytoplasm
Source tissue: liver

Hill, J.P.; Dickinson, F.M. Pre-steady-state kinetics of aldehyde oxidation by pig liver cytosolic aldehyde dehydrogenase (1988), Biochem. Soc. Trans., 16, 856-857.
Organisms: Sus scrofa
Reaction and mechanism: an aldehyde + NAD+ + H2O = a carboxylate + NADH + H+ (mechanism)
Substrates and products: p-hydroxyphenylacetaldehyde + NAD+ + H2O -> p-hydroxyphenylacetate + NADH; p-nitrobenzaldehyde + NAD+ + H2O -> p-nitrobenzoate + NADH
Cofactors: NAD+
Localisation: cytosol
Source tissue: liver

Hill, J.P.; Dickinson, F.M. Steady-state kinetics of aldehyde by pig liver cytosolic aldehyde dehydrogenase (1988), Biochem. Soc. Trans., 16, 857-858.
Organisms: Ovis aries, Sus scrofa
Reaction and mechanism: an aldehyde + NAD+ + H2O = a carboxylate + NADH + H+ (compulsory ordered mechanism) [Sus scrofa]
Substrates and products: 4-hydroxyphenyl-3-methoxyglycolaldehyde + NAD+ + H2O -> 4-hydroxyphenyl-3-methoxyglycolate + NADH [Sus scrofa]; 4-hydroxyphenylglycolaldehyde + NAD+ + H2O -> 4-hydroxyphenylglycolate + NADH [Sus scrofa]; acetaldehyde + NAD+ + H2O -> acetate + NADH + H+ [Sus scrofa, Ovis aries]; butanal + NAD+ + H2O -> butyrate + NADH + H+ [Sus scrofa, Ovis aries]; cyclohexanaldehyde + NAD+ + H2O -> cyclohexanoate + NADH [Sus scrofa]; decanal + NAD+ + H2O -> decanoate + NADH [Sus scrofa, Ovis aries]; indole-3-aldehyde + NAD+ + H2O -> indole-3-carboxylate + NADH [Sus scrofa]; p-hydroxyphenylacetaldehyde + NAD+ + H2O -> p-hydroxyphenylacetate + NADH [Sus scrofa, Ovis aries]; p-nitrobenzaldehyde + NAD+ + H2O -> p-nitrobenzoate + NADH [Sus scrofa, Ovis aries]; pivaldehyde + NAD+ + H2O -> pivalate + NADH [Sus scrofa]; propanal + NAD+ + H2O -> propionate + NADH [Sus scrofa, Ovis aries]; pyridine 3-aldehyde + NAD+ + H2O -> pyridine-3-carboxylate + NADH [Sus scrofa]; trans-cinnamaldehyde + NAD+ + H2O -> trans-cinnamate + NADH [Sus scrofa]
Cofactors: NAD+ [Sus scrofa, Ovis aries]
Activators (+): acetaldehyde (substrate activation at elevated aldehyde concentrations) [Sus scrofa]; Butanal (substrate activation at elevated aldehyde concentrations) [Sus scrofa]; at high NAD+ concentrations, above 0.5 mM, and high aldehyde concentrations, above 0.05 mM propanal or above 1 mM acetaldehyde substrate activation of oxidation rates is observed [Sus scrofa]; propanal (substrate activation at elevated aldehyde concentrations) [Sus scrofa]
Inhibitors (-): cyclohexanal (substrate inhibition at elevated aldehyde concentration, increase of NAD+ concentration from 0.85 mM to 2.55 mM removes substrate inhibition) [Sus scrofa]; Indole-3-acetaldehyde (substrate inhibition at elevated aldehyde concentration, increase of NAD+ concentration from 0.85 mM to 2.55 mM removes substrate inhibition) [Sus scrofa]; at low coenzyme concentrations, below 0.005 mM, and high aldehyde concentrations substrate inhibition of oxidation rates is observed [Sus scrofa]; p-hydroxyphenylacetaldehyde (substrate inhibition at elevated aldehyde concentration, increase of NAD+ concentration from 0.85 mM to 2.55 mM removes substrate inhibition) [Sus scrofa]; p-nitrobenzaldehyde (substrate inhibition at elevated aldehyde concentration, increase of NAD+ concentration from 0.85 mM to 2.55 mM removes substrate inhibition) [Sus scrofa]; pivaldehyde (substrate inhibition at elevated aldehyde concentration, increase of NAD+ concentration from 0.85 mM to 2.55 mM removes substrate inhibition) [Sus scrofa]; pyridine 3-aldehyde (substrate inhibition at elevated aldehyde concentration, increase of NAD+ concentration from 0.85 mM to 2.55 mM removes substrate inhibition) [Sus scrofa]
Localisation: cytosol [Sus scrofa, Ovis aries]
Source tissue: liver [Sus scrofa, Ovis aries]

Ryzlak, M.T.; Pietruszko, R. Purification and characterization of aldehyde dehydrogenase from human brain (1987), Arch. Biochem. Biophys., 255, 409-418.
Organisms: Homo sapiens
Substrates and products: 3,4-dihydroxyphenylacetaldehyde + NAD+ + H2O -> 3,4-dihydroxyphenylacetate + NADH + H+; acetaldehyde + NAD+ + H2O -> acetate + NADH + H+; glycolaldehyde + NAD+ + H2O -> glycolate + NADH; indole-3-acetaldehyde + NAD+ + H2O -> indole-3-acetate + NADH + H+; propanal + NAD+ + H2O -> propionate + NADH
Cofactors: NAD+
Metals and ions: Mg2+ (activation of isoenzyme I and II)
Inhibitors (-): acetaldehyde (0.02 mM, substrate inhibition of isoenzyme I, no inhibition of isoenzyme II and III); Disulfiram (inhibition of isoenzyme III, isoenzyme I is extremely sensitive, isoenzyme II is totally insensitive); Mg2+ (isoenzyme III)
KM: 0.0005 mM for 3,4-dihydroxyphenyl acetaldehyde (isoenzyme II); 0.0007 mM for indole 3-acetaldehyde (isoenzyme I); 0.001 mM for indole 3-acetaldehyde (isoenzyme III); 0.003 mM for 3,4-dihydroxyphenyl acetaldehyde (isoenzyme III); 0.004 mM for propanal (isoenzyme III); 0.005 mM for glycolaldehyde (isoenzyme I); 0.021 mM for glycolaldehyde (isoenzyme II); 0.048 mM for acetaldehyde (isoenzyme III); 0.11 mM for glycolaldehyde (isoenzyme III)
Specific activity: 0.29 µmol/min/mg (isoenzyme I); 0.445 µmol/min/mg (isoenzyme III); 3 µmol/min/mg (isoenzyme II)
Localisation: cytoplasm (isoenzyme III); mitochondrion (isoenzyme I and II)
Source tissue: brain
Subunits: tetramer (4 * 54000, isoenzyme I, II and III, SDS-PAGE)
Molecular weight: 54000 Da (4 * 54000, isoenzyme I, II and III, SDS-PAGE); 208000-210000 Da (isoenzyme I, non-denaturing PAGE); 216000 Da (isoenzyme II, non-denaturing PAGE); 220000 Da (isoenzyme III, gel filtration); 236000 Da (isoenzyme III, non-denaturing PAGE)
pH optimum: 8 (reaction with indole 3-acetaldehyde, isoenzyme III); 8.5 (reaction with acetaldehyde and indole 3-acetaldehyde, isoenzyme II); 9 (reaction with acetaldehyde, isoenzyme III); 9 (reaction with indole 3-acetaldehyde, isoenzyme I)

Ichihara, K.; Noda, Y.; Tanaka, C.; Kusunose, M. Purification of aldehyde dehydrogenase reconstitutively active in fatty alcohol oxidation from rabbit intestinal microsomes (1986), Biochim. Biophys. Acta, 878, 419-425.
Organisms: Oryctolagus cuniculus
Substrates and products: acetaldehyde + NAD+ + H2O -> acetate + NADH + H+ (activity with cytosolic enzyme, no activity with microsomal enzyme); butanal + NAD+ + H2O -> butyrate + NADH + H+ (n-butanal); decanal + NAD+ + H2O -> decanoate + NADH (n-decylaldehyde); dodecanal + NAD+ + H2O -> dodecanoate + NADH (n-dodecylaldehyde); formaldehyde + NAD+ + H2O -> formate + NADH (activity with cytosolic enzyme, no activity with microsomal enzyme); heptanal + NAD+ + H2O -> heptanoate + NADH (n-heptanal); hexanal + NAD+ + H2O -> hexanoate + NADH + H+ (n-hexanal); n-nonanal + NAD+ + H2O -> n-nonanoate + NADH + H+; octanal + NAD+ + H2O -> octanoate + NADH (n-octylaldehyde); pentanal + NAD+ + H2O -> pentanoate + NADH (n-pentanal); propanal + NAD+ + H2O -> propionate + NADH
Cofactors: NAD+
Metals and ions: BaCl2 (0.1 mM, slight activation of microsomal enzyme); CaCl2 (0.1 mM, slight activation of microsomal enzyme); CsCl (0.1 mM, slight activation of microsomal enzyme); Mg2+ (no effect); NaCl (0.1 mM, slight activation of microsomal enzyme); NiCl2 (0.1 mM, slight activation of microsomal enzyme)
Inhibitors (-): BaCl2 (0.1 mM, 10% inhibition of cytosolic enzyme); CsCl2 (0.1 mM, 19% inhibition of cytosolic enzyme); Cu2+ (0.1 mM CuSO4, 7% inhibition of microsomal enzyme, 81% inhibition of the cytosolic enzyme); Disulfiram (no effect on microsomal enzyme, complete inhibition of the cytosolic enzyme); KCl (0.1 mM, 16% inhibition); Mg2+ (0.1 mM MgCl2, 63% inhibition of cytosolic enzyme); NiCl2 (0.1 mM, 24% inhibition of cytosolic enzyme)
KM: 0.02 mM for dodecanal (microsomal enzyme); 0.035 mM for Heptanal (microsomal enzyme); 0.294 mM for propanal (microsomal enzyme)
Specific activity: 8.75 µmol/min/mg (microsomal enzyme)
Localisation: cytosol; microsome
Source tissue: intestine
Subunits: hexamer (6 * 60000, SDS-PAGE)
Molecular weight: formation of large aggregates in absence of detergent; 60000 Da (6 * 60000, SDS-PAGE); 370000 Da (gel filtration in presence of detergents)
pH optimum: 9 (microsomal enzyme); 9.5-10.5 (cytosolic enzyme)
Purification: microsomal enzyme

Bedino, S.; Testore, G.; Obert, F. Initial characterization of aldehyde dehydrogenase from rat testis cytosol (1990), Biol. Chem. Hoppe-Seyler, 371, 95-101.
Organisms: Rattus norvegicus
Substrates and products: acetaldehyde + NAD+ + H2O -> acetate + NADH + H+; benzaldehyde + NAD+ + H2O -> benzoate + NADH + H+; butanal + NAD+ + H2O -> butyrate + NADH + H+; D-glyceraldehyde + NAD+ + H2O <=> D-glycerate + NADH + H+; glyceraldehyde + NAD+ + H2O -> glycerate + NADH; hexanal + NAD+ + H2O -> hexanoate + NADH + H+; isobutanal + NAD+ + H2O -> isobutyrate + NADH; pentanal + NAD+ + H2O -> pentanoate + NADH; propanal + NAD+ + H2O -> propionate + NADH
Cofactors: NAD+
Activators (+): 2-mercaptoethanol (100 mM, full activation); dithiothreitol (4 mM, full activation); GSH (30% activation)
Inhibitors (-): benzaldehyde (substrate inhibition); Butanal (substrate inhibition); Ca2+ (0.4 mM, 50% inhibition); D-glyceraldehyde (substrate inhibition); hexanal (substrate inhibition); Isobutanal (substrate inhibition); Mg2+ (0.4 mM, 50% inhibition); pentanal (substrate inhibition)
Ki: 0.17 mM for hexanal; 0.37 mM for benzaldehyde; 0.54 mM for pentanal; 4.35 mM for Butanal; 14.32 mM for D-glyceraldehyde; 100.1 mM for Isobutanal
KM: 0.004 mM for hexanal; 0.006 mM for benzaldehyde; 0.006 mM for pentanal; 0.007 mM for Butanal; 0.023 mM for propanal; 0.03 mM for Isobutanal; 0.05 mM for NAD+; 0.246 mM for acetaldehyde; 1.136 mM for D-glyceraldehyde
Source tissue: testis
pH optimum: 8.5
pH range: 7.3-9.5 (50% of maximal activity at pH 7.3 and at pH 9.5)
Temperature optimum: 50 °C
Thermal stability: 45 °C (90 min, pH 7.4, 0.2 M phosphate, 4 mM dithiothreitol, stable); 55 °C (30 min, 20% loss of activity of diluted solution, 70% loss of activity of concentrated preparations)
Stability: freezing causes loss of activity
Storage: 4°C, phosphate buffer pH 7.4, containing 4 mM dithiothreitol or 10 mM 2-mercaptoethanol, stable for 8-10 days

Ting, H.H.; Crabbe, M.J.C. Bovine lens aldehyde dehydrogenase. Kinetics and mechanism (1983), Biochem. J., 215, 361-368.
Organisms: Bos taurus
Reaction and mechanism: an aldehyde + NAD+ + H2O = a carboxylate + NADH + H+ (compulsory ordered ternary-complex mechanism with NAD+ binding before acetaldehyde)
Substrates and products: 4-nitrophenyl acetate + H2O <=> 4-nitrophenol + acetate; acetaldehyde + NAD+ + H2O -> acetate + NADH + H+; glyceraldehyde + NAD+ + H2O -> glycerate + NADH; glyceraldehyde 3-phosphate + NAD+ + H2O -> glycerate 3-phosphate + NADH; glycolaldehyde + NAD+ + H2O -> glycolate + NADH; malondialdehyde + NAD+ + H2O -> ? + NADH; the enzyme also catalyzes esterase reaction with p-nitrophenylacetate + H2O; p-nitrobenzaldehyde + NAD+ + H2O -> p-nitrobenzoate + NADH; phenylacetaldehyde + NAD+ + H2O -> phenylacetate + NADH + H+; propanal + NAD+ + H2O -> propionate + NADH; succinic semialdehyde + NAD+ + H2O -> succinate + NADH
Cofactors: NAD+
Inhibitors (-): acetate; ADPribose; Chloral hydrate; Disulfiram; NADH (competitive with respect to NAD+, non-competitive with respect to acetaldehyde); PCMB; thio-NAD+
KM: 0.0034 mM for p-nitrobenzaldehyde; 0.00352 mM for phenylacetaldehyde; 0.0043 mM for 4-nitrophenyl acetate; 0.0218 mM for propanal; 0.13 mM for malondialdehyde; 0.372 mM for glyceraldehyde 3-phosphate; 0.39 mM for glyceraldehyde; 0.4 mM for acetaldehyde; 0.69 mM for glycolaldehyde; 3.54 mM for Succinic semialdehyde
kcat: 0.23 s-1 for p-nitrobenzaldehyde; 0.26 s-1 for 4-nitrophenyl acetate; 0.28 s-1 for glyceraldehyde 3-phosphate; 0.76 s-1 for Succinic semialdehyde; 1.19 s-1 for malondialdehyde; 1.2 s-1 for glycolaldehyde; 1.29 s-1 for glyceraldehyde; 1.39 s-1 for phenylacetaldehyde; 1.85 s-1 for propanal; 1.86 s-1 for acetaldehyde
Localisation: cytoplasm
Source tissue: lens

Ting, H.H.; Crabbe, M.J.C. Bovine lens aldehyde dehydrogenase. Purification and preliminary characterization (1983), Biochem. J., 215, 351-359.
Organisms: Bos taurus
Cofactors: NAD+
Inhibitors (-): Chlorpropamide (this inhibition may play a role in cataract formation in patients maintained on systemic corticosteroids and in tablet-dependent diabetics); deoxycorticosterone (this inhibition may play a role in cataract formation in patients maintained on systemic corticosteroids and in tablet-dependent diabetics); progesterone (this inhibition may play a role in cataract formation in patients maintained on systemic corticosteroids and in tablet-dependent diabetics)
Specific activity: 1.339 µmol/min/mg
Localisation: cytoplasm
Source tissue: lens
Subunits: dimer (2 * 57000, SDS-PAGE)
Molecular weight: 57000 Da (2 * 57000, SDS-PAGE); 114000 Da (equilibrium sedimentation); 115000 Da (gel filtration)

Ikawa, M.; Impraim, C.C.; Wang, G.; Yoshida, A. Isolation and characterization of aldehyde dehydrogenase isozymes from usual and atypical human livers (1983), J. Biol. Chem., 258, 6282-6287.
Organisms: Homo sapiens
Protein: usual livers contains cytosolic ALDH1 and ALDH2, the atypical phenotype contains only the ALDH1 isoenzyme and immunologically cross-reactive material resulting from a mutation of the ALDH2 locus. 50% of orientals are atypical in respect to ALDH isoenzymes
Substrates and products: acetaldehyde + NAD+ + H2O -> acetate + NADH + H+
Cofactors: NAD+
KM: 0.0035 mM for acetaldehyde (isoenzyme ALDH2 from normal liver); 0.005 mM for NAD+ (isoenzyme ALDH1); 0.016 mM for NAD+ (isoenzyme ALDH2); 0.022 mM for acetaldehyde (isoenzyme ALDH1 from normal liver)
Specific activity: 0.5 µmol/min/mg (isoenzyme ALDH1 from atypical liver); 0.51 µmol/min/mg (ALDH1 from usual human liver); 0.79 µmol/min/mg (ALDH2 from usual human liver)
Localisation: cytosol (isoenzyme ALDH1); mitochondrion (isoenzyme ALDH2)
Source tissue: liver
Subunits: tetramer (4 * 52600, isoenzyme ALDH1, SDS-PAGE); tetramer (4 * 52600, isoenzyme ALDH2, SDS-PAGE)
Molecular weight: 52600 Da (4 * 52600, isoenzyme ALDH1, SDS-PAGE); 52600 Da (4 * 52600, isoenzyme ALDH2, SDS-PAGE)
pH optimum: 9.5
pH range: 8.5-10.5 (pH 8.5: about 40% of the activity of isoenzyme ALDH1 and 2, pH 10.5: about 50% of the activity of isoenzyme ALDH2, about 65% of the activity of isoenzyme ALDH1)
Storage: 4°C, 10 mM phosphate buffer, pH 6.8, 1 mM EDTA, 0.1% v/v 2-mercaptoethanol, stable for a week
Purification: isoenzyme ALDH1 and ALDH2 from normal livers, ALDH1 from the atypical phenotype

Hart, G.J.; Dickinson, F.M. Kinetic properties of highly purified preparations of sheep liver cytoplasmic aldehyde dehydrogenase (1982), Biochem. J., 203, 617-627.
Organisms: Ovis aries
Reaction and mechanism: an aldehyde + NAD+ + H2O = a carboxylate + NADH + H+ (at low aldehyde concentrations the mechanism is ordered with NAD+ as the first substrate to bind, at high aldehyde concentrations the mechanism is complex)
Substrates and products: butanal + NAD+ + H2O -> butyrate + NADH + H+; propanal + NAD+ + H2O -> propionate + NADH
Cofactors: NAD+
KM: 0.00019 mM for Butanal; 0.0019 mM for NAD+ (reaction with propanal); 0.0023 mM for propanal; 0.0026 mM for NAD+ (reaction with butanal)
Localisation: cytoplasm
Source tissue: liver

MacGibbon, A.K.H.; Motion, R.L. Purification and properties of sheep-liver aldehyde dehydrogenases (1979), Eur. J. Biochem., 96, 585-595.
Organisms: Ovis aries
Substrates and products: acetaldehyde + NAD+ + H2O -> acetate + NADH + H+; benzaldehyde + NAD+ + H2O -> benzoate + NADH + H+; butanal + NAD+ + H2O -> butyrate + NADH + H+; D-glucose + NAD+ + H2O -> D-glucuronic acid + NADH; formaldehyde + NAD+ + H2O -> formate + NADH; m-nitrobenzaldehyde + NAD+ + H2O -> m-nitrobenzoate + NADH; p-methoxybenzaldehyde + NAD+ + H2O -> p-methoxybenzoate + NADH + H+; p-nitrobenzaldehyde + NAD+ + H2O -> p-nitrobenzoate + NADH; propanal + NAD+ + H2O -> propionate + NADH; pyridine-3-aldehyde adenine dinucleotide + NAD+ + H2O -> pyridine-3-carboxylate adenine dinucleotide + NADH
Cofactors: NAD+
Metals and ions: enzyme does not contain significant amounts of metal ion
Inhibitors (-): 5,5'-dithio-bis-(2-nitrobenzoic acid)
Specific activity: 0.38 µmol/min/mg
Localisation: cytoplasm; mitochondrion
Source tissue: liver
Subunits: tetramer (4 * 53000, SDS-PAGE)
Molecular weight: 53000 Da (4 * 53000, SDS-PAGE); 205000 Da (mitochondrial enzyme, gel filtration); 212000 Da (cytoplasmic enzyme, gel filtration)
pH range: 7.6
Purification: cytoplasmic enzyme

Hart, G.J.; Dickinson, F.M. Kinetic properties of aldehyde dehydrogenase from sheep liver mitochondria (1978), Biochem. J., 175, 899-908.
Organisms: Ovis aries
Substrates and products: acetaldehyde + NAD+ + H2O -> acetate + NADH + H+; butanal + NAD+ + H2O -> butyrate + NADH + H+; propanal + NAD+ + H2O -> propionate + NADH
Cofactors: NAD+
Activators (+): NAD+ (stimulates hydrolysis of p-nitrophenyl esters); NADH (stimulates hydrolysis of p-nitrophenyl esters)
Inhibitors (-): Disulfiram; iodoacetamide
KM: 0.036 mM for NAD+ (reaction with acetaldehyde); 0.038 mM for NAD+ (reaction with butanal)
Localisation: mitochondrion
Source tissue: liver

Hart, G.J.; Dickinson, F.M. Some properties of aldehyde dehydrogenase from sheep liver mitochondria (1977), Biochem. J., 163, 261-267.
Organisms: Ovis aries
Cofactors: NAD+
Inhibitors (-): 5,5'-dithio-bis-(2-nitrobenzoic acid); Disulfiram; iodoacetamide; PCMB
Specific activity: 0.2 µmol/min/mg
Localisation: mitochondrion
Source tissue: liver
Subunits: tetramer (4 * 48000, SDS-PAGE)
Molecular weight: 48000 Da (4 * 48000, SDS-PAGE); 198000 Da (equilibrium sedimentation)

Han, I.O.; Joo, C.N. Purification and characterization of the rat liver mitochondrial aldehyde dehydrogenase (1991), Hanguk Saenghwahakhoe Chi, 24, 353-360.
Organisms: Rattus norvegicus
Protein: membrane-bound ALDH, ALDH-I: soluble high Km ALDH, and ALDH-II: low Km ALDH
Substrates and products: 3,4-dihydroxymandelic aldehyde + NAD+ + H2O -> 3,4-dihydroxymandelate + NADH; 3,4-dihydroxyphenyl acetaldehyde + NAD+ + H2O -> 3,4-dihydroxyphenylacetate + NADH; 5-hydroxyindol acetaldehyde + NAD+ + H2O -> 5-hydroxyindol acetate + NADH + H+; acetaldehyde + NAD+ + H2O -> acetate + NADH + H+; glutaraldehyde + NAD+ + H2O -> glutarate + NADH; p-nitrobenzaldehyde + NAD+ + H2O -> p-nitrobenzoate + NADH; propanal + NAD+ + H2O -> propionate + NADH
Cofactors: NAD+
KM: 0.0033 mM for propanal (isoenzyme ALDH-II); 0.005 mM for acetaldehyde (isoenzyme ALDH-II); 0.0062 mM for Glutaraldehyde (isoenzyme ALDH-II); 0.017 mM for 3,4-dihydroxyphenyl acetaldehyde (membrane-bound isoenzyme ALDH); 0.018 mM for p-nitrobenzaldehyde (isoenzyme ALDH-II); 0.023 mM for (3,4-dihydroxyphenyl)(hydroxy)acetaldehyde (membrane-bound isoenzyme ALDH); 0.026 mM for 5-hydroxyindol acetaldehyde (membrane-bound isoenzyme ALDH); 0.03 mM for NAD+ (isoenzyme ALDH-II); 0.038 mM for NAD+ (isoenzyme ALDH-I); 0.05 mM for Glutaraldehyde (isoenzyme ALDH-I); 0.056 mM for p-nitrobenzaldehyde (membrane-bound isoenzyme ALDH); 0.22 mM for acetaldehyde (isoenzyme ALDH-I); 0.5 mM for propanal (isoenzyme ALDH-I); 0.56 mM for Glutaraldehyde (membrane-bound isoenzyme ALDH); 2 mM for propanal (membrane-bound isoenzyme ALDH); 2 mM for p-nitrobenzaldehyde (isoenzyme ALDH-I); 10 mM for acetaldehyde (membrane-bound isoenzyme ALDH)
Specific activity: 127 µmol/min/mg (soluble isoenzyme ALDH-II); 150 µmol/min/mg (soluble isoenzyme ALDH-I); 311 µmol/min/mg (membrane-bound isoenzyme ALDH)
Localisation: mitochondrion
Source tissue: liver
Molecular weight: 204000 Da (isoenzyme ALDH-II, gel filtration); 234000 Da (isoenzyme ALDH-I, gel filtration); 237000 Da (membrane-bound isoenzyme ALDH, gel filtration)
Purification: membrane-bound ALDH, ALDH-I: soluble high Km ALDH, and ALDH-II: low Km ALDH

Nakayasu, H.; Mihara, K.; Sato, R. Purification and properties of a membrane-bound aldehyde dehydrogenase from rat liver microsomes (1978), Biochem. Biophys. Res. Commun., 83, 697-703.
Organisms: Rattus norvegicus
Natural substrates and products: the microsomal membrane-bound enzyme is expected to catalyze the oxidation of such water-insoluble aldehydes produced on the surface of the microsomal membrane. The enzyme may also be involved in the conversion of fatty acids to alpha,omega-dicarboxylic acids
Substrates and products: decanal + NAD+ + H2O -> decanoate + NADH
Cofactors: NAD+
Specific activity: 20.29 µmol/min/mg
Localisation: microsome (membrane-bound)
Source tissue: liver
Subunits: x * 51000, exists as large polymeric aggregates, SDS-PAGE
Molecular weight: 51000 Da (x * 51000, exists as large polymeric aggregates, SDS-PAGE)

Koivula, T.; Koivusalo, M. Partial purification and properties of a phenobarbital-induced aldehyde dehydrogenase of rat liver (1975), Biochim. Biophys. Acta, 410, 1-11.
Organisms: Rattus norvegicus
Substrates and products: 4-carboxybenzaldehyde + NAD+ + H2O -> 4-carboxybenzoate + NADH; 4-chlorobenzaldehyde + NAD+ + H2O -> 4-chlorobenzoate + NADH; acetaldehyde + NAD+ + H2O -> acetate + NADH + H+; anisaldehyde + NAD+ + H2O -> ? + NADH; benzaldehyde + NAD+ + H2O -> benzoate + NADH + H+; butanal + NAD+ + H2O -> butyrate + NADH + H+ (n-butanal); formaldehyde + NAD+ + H2O -> formate + NADH (no activity); hexanal + NAD+ + H2O -> hexanoate + NADH + H+; m-nitrobenzaldehyde + NAD+ + H2O -> m-nitrobenzoate + NADH; p-methoxybenzaldehyde + NAD+ + H2O -> p-methoxybenzoate + NADH + H+; phenylacetaldehyde + NAD+ + H2O -> phenylacetate + NADH + H+; propanal + NAD+ + H2O -> propionate + NADH
Cofactors: NAD+
Activators (+): deoxycorticosterone (activates); diethylstilbestrol (activates); estrone (activates)
Inhibitors (-): Disulfiram; EDTA; substrate inhibition by aromatic aldehydes; progesterone; sodium arsenite
KM: 0.035 mM for NAD+; 0.55 mM for propanal; 4 mM for acetaldehyde
Localisation: cytoplasm
Source tissue: liver
pH optimum: 9.2-9.5
Thermal stability: heat denaturation at 57°C
Purification: partial, phenobarbital-induced enzyme

Pietruszko, R.; Yonetani, T. Aldehyde dehydrogenases from liver (1981), Methods Enzymol., 71, 772-781.
Organisms: Equus caballus, Homo sapiens, Ovis aries
Substrates and products: acetaldehyde + NAD+ + H2O => acetate + NADH + H+ [Homo sapiens, Ovis aries, Equus caballus]
Cofactors: NAD+ [Homo sapiens, Ovis aries, Equus caballus]
KM: 0.0002 mM for acetaldehyde (isoenzyme F2) [Equus caballus]; 0.003 mM for acetaldehyde (isoenzyme E2) [Homo sapiens]; 0.003 mM for NAD+ (isoenzyme F1) [Equus caballus]; 0.0125 mM for NAD+ (cytoplasmic isoenzyme) [Ovis aries]; 0.03 mM for NAD+ (isoenzyme F2) [Equus caballus]; 0.03 mM for acetaldehyde (isoenzyme E1) [Homo sapiens]; 0.04 mM for NAD+ (isoenzyme E1) [Homo sapiens]; 0.07 mM for NAD+ (isoenzyme E2) [Homo sapiens]; 0.07 mM for acetaldehyde (isoenzyme F1) [Equus caballus]; 0.077 mM for NAD+ (mitochondrial isoenzyme) [Ovis aries]
Specific activity: 0.37 µmol/min/mg (isoenzyme F1) [Equus caballus]; 0.54 µmol/min/mg (isoenzyme E1) [Homo sapiens]; 0.8 µmol/min/mg (isoenzyme F2) [Equus caballus]; 1.3 µmol/min/mg (isoenzyme E2) [Homo sapiens]
Localisation: cytoplasm [Homo sapiens, Ovis aries]; mitochondrion [Homo sapiens, Ovis aries]
Source tissue: liver [Homo sapiens, Ovis aries, Equus caballus]
Subunits: x * 53000, isoenzyme F2 [Equus caballus]; x * 52000, isoenzyme F1 [Equus caballus]; x * 54000, isoenzyme E1 and E2 [Homo sapiens]; tetramer [Homo sapiens]; tetramer (4 * 53000, SDS-PAGE) [Ovis aries]
Molecular weight: 52000 Da (x * 52000, isoenzyme F1) [Equus caballus]; 53000 Da (4 * 53000, SDS-PAGE) [Ovis aries]; 53000 Da (x * 53000, isoenzyme F2) [Equus caballus]; 54000 Da (x * 54000, isoenzyme E1 and E2) [Homo sapiens]; 205000 Da (mitochondrial enzyme, gel filtration) [Ovis aries]; 212000 Da (cytoplasmic enzyme, gel filtration) [Ovis aries]; 225000 Da [Homo sapiens]; 230000 Da [Equus caballus]; 230000 Da (isoenzyme E2) [Homo sapiens]; 240000 Da (isoenzyme F2) [Equus caballus]; 245000 Da (isoenzyme E1) [Homo sapiens]
pH optimum: 8.6 (isoenzyme E1) [Homo sapiens]; 9.5 (isoenzyme E2) [Homo sapiens]

Vallari, R.C.; Pietruszko, R. Kinetic mechanism of the human cytoplasmic aldehyde dehydrogenase E1 (1981), Arch. Biochem. Biophys., 212, 9-19.
Organisms: Homo sapiens
Reaction and mechanism: an aldehyde + NAD+ + H2O = a carboxylate + NADH + H+ (mechanism proceeds mainly through an enzyme*NAD+ binary complex, but at high concentrations of acetaldehyde a small degree of randomness is observed, the rate-limiting step of the dehydrogenase reaction occurs after ternary complex interconversion)
Cofactors: NAD+
Inhibitors (-): adenosine 5'-monophosphate (competitive with NAD+ and noncompetitive with acetaldehyde); Chloral hydrate (competitive with respect to acetaldehyde); Disulfiram (strong inhibition of isoenzyme 1, no inhibition of isoenzyme 2); NADH (competitive with NAD+ at high and low concentrations of acetaldehyde, product inhibitor)
KM: 0.002-0.003 mM for acetaldehyde (isoenzyme 2)
Localisation: cytoplasm
Source tissue: liver
Purification: enzyme I and II